EC 3.1.3.23: sugar-phosphatase (BRENDA) (part 2 of 2)
Reaction: sugar phosphate + H2O = sugar + phosphate

Maleki, S.; Hrudikova, R.; Zotchev, S.; Ertesvag, H. Identification of a new phosphatase enzyme potentially involved in the sugar phosphate stress response in Pseudomonas fluorescens (2017), Appl. Environ. Microbiol., 83, e02361 .
Organisms: Pseudomonas fluorescens, Pseudomonas fluorescens SBW25
Protein: C3K9U8 [Pseudomonas fluorescens, Pseudomonas fluorescens SBW25]
Substrates and products: 4-nitrophenyl phosphate + H2O -> 4-nitrophenol + phosphate [Pseudomonas fluorescens, Pseudomonas fluorescens SBW25]; D-fructose 6-phosphate + H2O -> D-fructose + phosphate [Pseudomonas fluorescens, Pseudomonas fluorescens SBW25]; D-glucose 6-phosphate + H2O -> D-glucose + phosphate [Pseudomonas fluorescens, Pseudomonas fluorescens SBW25]; D-ribose 5-phosphate + H2O -> D-ribose + phosphate (preferred substrate) [Pseudomonas fluorescens, Pseudomonas fluorescens SBW25]
Metals and ions: Mg2+ (optimum concentration 2.5 mM) [Pseudomonas fluorescens]
Inhibitors (-): Mn2+ (addition of MN2+ decreaseds the reaction rate both without and in combination with Mg2x05) [Pseudomonas fluorescens]; NaCl (50 mM, inhibitory) [Pseudomonas fluorescens]
KM: 0.7 mM for D-fructose 6-phosphate (pH 7.5, 23°C) [Pseudomonas fluorescens]; 1.8 mM for D-glucose 6-phosphate (pH 7.5, 23°C) [Pseudomonas fluorescens]
kcat: 9.6 s-1 for D-fructose 6-phosphate (pH 7.5, 23°C) [Pseudomonas fluorescens]; 11.4 s-1 for D-glucose 6-phosphate (pH 7.5, 23°C) [Pseudomonas fluorescens]
kcat/KM: 6.4 mM-1 s-1 for D-glucose 6-phosphate (pH 7.5, 23°C) [Pseudomonas fluorescens]; 13 mM-1 s-1 for D-fructose 6-phosphate (pH 7.5, 23°C) [Pseudomonas fluorescens]
Function: physiological function (deletion of the Spp gene does not affect growth of the wild-type strain on fructose, but the gene cannot be deleted in the alginate-producing strain. Sugar phosphate accumulation in Spp mutant strains causes diminished growth in some of the strains, which is partially relieved by Spp overexpression. Overexpression of Spp in fructose-grown alginate-producing strains negatively affects both growth and alginate production) [Pseudomonas fluorescens]
Subunits: x * 29900, calculated from sequence and SDS-PAGE, recombinant protein including His-tag [Pseudomonas fluorescens]
Cloning: expression in Escherichia coli [Pseudomonas fluorescens]
Names used: PFLU2693 [Pseudomonas fluorescens]; SPP [Pseudomonas fluorescens]

Zeng, L.; Burne, R.A. Essential roles of the sppRA fructose-phosphate phosphohydrolase operon in carbohydrate metabolism and virulence expression by Streptococcus mutans (2019), J. Bacteriol., 201, e00586 .
Organisms: Streptococcus mutans
Substrates and products: D-fructose 1-phosphate + H2O -> D-fructose + phosphate; D-fructose 6-phosphate + H2O -> D-fructose + phosphate (about 609% of the activity with D-fructose 1-phosphate); poor substrates: D-glucose 6-phosphate, D-glucosamine 6-phosphate, D-fructose 1,6-bisphosphate
Metals and ions: Mg2+ (optimum activity in presence of 5 mM Mg2+ plus 1 mM Mn2+); Mn2+ (optimum activity in presence of 5 mM Mg2+ plus 1 mM Mn2+)
Inhibitors (-): NaF (10 mM, more than 50% loss of activity)
KM: 1.9 mM for D-Fructose 1-phosphate (pH 6.5, 37°C); 4.83 mM for D-fructose 6-phosphate (pH 6.5, 37°C)
Function: physiological function (the accumulation of fructose 1-phosphate, as a result of growth on fructose, induces SppA expression, and it significantly alters biofilm maturation through increased cell lysis and enhanced extracellular DNA release. Constitutive expression of SppA greatly alleviates fructose-induced stress in a mutant lacking 1-phosphofructokinase, enhances resistance to xylitol, and reverses the effects of fructose on biofilm formation)
Expression: down-regulated (expression is repressed in the absence of fructose 1-phosphate); up-regulated (expression is induced in presence of fructose 1-phosphate)
Subunits: x * 31000, SDS-PAGE, recombinant protein including His-tag
pH optimum: 6.5
Storage: 4°C, addition of 0.5 M NaCl and at least 10% glycerol is required to retain activity during storage for 1 month
Names used: ATM98_05090; Name (commentary)